Reaction: O2 + 2-Oxoglutarate + Pentahydroxyflavanone <-> H2O + CO2 + Succinate + (+)-Dihydromyricetin (SABIO-RK)